Organism: Mus musculus
Source: miRTarBase
Content: experimentally tested microRNA to target interactions; genes are those of the organism named

Weak evidence from HITS-CLIP聽, PMID 24038734 (1):
- H6pd (hexose-6-phosphate dehydrogenase (glucose 1-dehydrogenase))

microRNA: hsa-miR-548h-3p
